N-methylnicotinate + FMNH2 + O2 = (Z)-2-((N-methylformamido)methylene)-5-hydroxybutanolactone + FMN + H(+)
Rhea reaction RHEA:17109

Participants:
- N-methylnicotinate: CHEBI:18123; formula C7H7NO2, charge 0; SMILES C[n+]1cccc(C(=O)[O-])c1
- FMNH2 [FMNH2(2−)]: CHEBI:57618; formula C17H21N4O9P, charge -2; SMILES Cc1cc2c(cc1C)N(C[C@H](O)[C@H](O)[C@H](O)COP(=O)([O-])[O-])c1[nH]c(=O)[nH]c(=O)c1N2
- O2 [dioxygen]: CHEBI:15379; formula O2, charge 0; SMILES O=O
- (Z)-2-((N-methylformamido)methylene)-5-hydroxybutanolactone: CHEBI:141413; formula C7H9NO4, charge 0; SMILES CN(C=O)/C=C1/C[C@H](O)OC1=O
- FMN [FMN(3−)]: CHEBI:58210; formula C17H18N4O9P, charge -3; SMILES Cc1cc2nc3c(=O)[n-]c(=O)nc-3n(C[C@H](O)[C@H](O)[C@H](O)COP(=O)([O-])[O-])c2cc1C
- H(+) [hydron]: CHEBI:15378; formula H, charge 1; SMILES [H+]
Reaction SMILES (left to right): C[N+]1=CC=CC(C(=O)[O-])=C1.CC1=C(C)C=C2C(=C1)NC1=C(NC(=O)NC1=O)N2C[C@H](O)[C@H](O)[C@H](O)COP(=O)([O-])[O-].O=O>>CN(C=O)/C=C1/C[C@H](O)OC1=O.CC1=C(C)C=C2C(=C1)/N=C1/C(=O)[N-]C(=O)N=C1N2C[C@H](O)[C@H](O)[C@H](O)COP(=O)([O-])[O-].[H+]
Status: approved, chemically balanced.

Enzymes curated in Swiss-Prot (1 proteins, 1 organisms):
- Acinetobacter baylyi (strain ATCC 33305 / BD413 / ADP1): tgnB, Flavin-dependent trigonelline monooxygenase, oxygenase component (Q6F9F6; physiological direction left-to-right; experimental; PMID:29686076)

Literature: PMID:29686076
